Transport systems of one family in the Transporter Classification Database (Recognized transporters of unknown biochemical mechanism).

The ferrous iron transporter, IroT or MavN, of 638 aas and 8 - 10 TMSs (Portier et al. 2015; Isaac et al. 2015)
Example: IroT or MavN of Legionella pneumophila
Substrates: iron(2+)

Uncharacterized protein of 703 aas and 10 TMSs
Example: UP of Rickettsiella grylli

Uncharacterized protein of 695 aas and 9 - 10 TMSs.
Example: UP of Legionella geestiana

has been moved to 9.A.49.1.5

Name of this entry: The Mycobacterial PPE41 Protein Secretion System (MPSS) Family (TC 9.A.42).